(GlcNAc)4 (LFuc)1 (Man)3 (Asn)1
KEGG glycan G12064

[Properties]
* Mass: 1445.4 (Asn)
* Composition: (GlcNAc)4 (LFuc)1 (Man)3 (Asn)1

[Cross-references]
* CCSD
* GlyTouCan: G26182BM
* JCGGDB: JCGG-STR025504
